O-Sinapoylglucarate (cpd01842) in ModelSEED biochemistry

formula C17H18O12, charge -2, mass 414.0; SMILES COc1cc(/C=C/C(=O)O[C@@H](C(=O)[O-])[C@@H](O)[C@H](O)[C@H](O)C(=O)[O-])cc(OC)c1O; InChIKey XQQYFEOTBHJJDK-GRRSETRSSA-L

Synonyms: (2S,3S,4S,5R)-2,3,4-trihydroxy-5-{[(2E)-3-(4-hydroxy-3,5-dimethoxyphenyl)prop-2-enoyl]oxy}hexanedioate; 2-O-[(E)-sinapoyl]-D-glucarate; 2-O-sinapoyl-D-glucarate; 2-O-[(2E)-3-(4-hydroxy-3,5-dimethoxyphenyl)prop-2-enoyl]-D-glucarate; 6-[4-(2-carboxyvinyl)-2,6-dimethoxy-phenoxy]-2,3,4,5- tetrahydroxy-6-oxo-hexanoic acid

KEGG C02866; MetaCyc O-SINAPOYLGLUCARATE; ChEBI 58793

Formed in:
- Sinapoyl-CoA + Glucarate <=> CoA + O-Sinapoylglucarate (rxn02076, EC 2.3.1.131)
- Glucarate + 1-O-Sinapoyl-beta-D-glucose <=> D-Glucose + O-Sinapoylglucarate (rxn41656)